Rrp9: innate immunity interactions
Curated in InnateDB. Organism: Mus musculus.

- Eed physically associates with Rrp9 (physical association). coimmunoprecipitation, stem cell, embryo, PMID 24457600